Pathway figure: Molecular mechanisms of epithelial–mesenchymal transition.
Paper: Molecular mechanisms of epithelial–mesenchymal transition. Samy Lamouille, et al. Nat Rev Mol Cell Biol. ;15(3):178-196. PMC4240281, Figure 4
Text mining of the figure suggests these Homo sapiens genes: PTCH1, SMO, ILK, TRAF6, GRB2, GSK3B, STAT3

Caption: Epithelial-mesenchymal transition (EMT) progression is regulated by signalling pathways that can cooperate to induce full EMT responses. In addition to promoting EMT through SMAD proteins, transforming growth factor-β (TGFβ) can activate the PI3K–AKT, ERK MAPK, p38 MAPK and JUN N-terminal kinase (JNK) pathways. TβRI phosphorylates the adaptor protein SRC homology 2 domain-containing-transforming A (SHCA), which creates a docking site for growth factor receptor-bound protein 2 (GRB2) and son of sevenless (SOS) and initiates the RAS-RAF-MEK-ERK MAPK pathway. TGFβ-induced p38 MAPK and JNK activation results from the association of TNF receptor-associated factor 6 (TRAF6) with the TGFβ receptor complex, which activates TGFβ-activated kinase 1 (TAK1) and p38 MAPK and JNK as a result. Several growth factors that act through receptor tyrosine kinases (RTKs), including epidermal growth factor (EGF), fibroblast growth factor (FGF), hepatocyte growth factor (HGF) and vascular endothelial growth factor (VEGF), can induce EMT. The RAS-RAF-MEK-ERK MAPK signalling cascade represents a major pathway that is activated by RTKs in response to growth factors. Once activated ERK1 and ERK2 MAPK can facilitate EMT by increasing the expression of EMT transcription factors and regulators of cell motility and invasion, such as RHO GTPases and the 90 kDa ribosomal protein S6 kinase. Other signalling pathways, such as the WNT, Notch and Hedgehog (HH) pathways, also participate in EMT. WNT signalling promotes EMT by inhibiting glycogen synthase kinase-3β (GSK3β) to stabilize β-catenin, which translocates to the nucleus to engage the transcription factors lymphoid enhancer-binding factor 1 (LEF) and T cell factor (TCF) and promote a gene expression programme that favours EMT. In HH signalling, glioma 1 (GLI1) can induce SNAIL1 expression, and the intracellular domain of Notch can activate SNAIL2 expression; thus HH and Notch signalling promote a decrease in epithelial cadherin (E-cadherin) levels. The cell microenvironment also regulates EMT. During inflammation and in cancer, interleukin-6 (IL-6) can promote EMT through Janus kinase (JAK)-signal transducer and activator of transcription 3 (STAT3)-induced SNAIL1 expression. Hypoxia in the tumour environment can promote EMT through hypoxia-inducible factor 1α (HIF1α), which activates the expression of TWIST. EMT responses can be increased through crosstalk and cooperation between distinct pathways. For example, RTK- or integrin-induced AKT activation can induce SNAIL expression through nuclear factor-κB (NF-κB) and stabilize SNAIL and β-catenin by inhibiting GSK3β , thus cooperating with WNT signalling. TGFβ signalling can also increase EMT responses initiated by growth factors such as FGF or EGF. ECM, extracellular matrix; FZD, frizzled; ILK, integrin-linked kinase; MKK, MAPK kinase; mTORC2, mammalian TOR complex 2; Notch-IC , intracellular fragment of Notch; PTCH1, patched 1; SHH, sonic HH; SMO, smoothened.
